Organism: Agrobacterium fabrum (strain C58 / ATCC 33970) (Agrobacterium tumefaciens (strain C58))

Member: GTP 3',8-cyclase, gene moaA (Atu1695), UniProt Q8UER0, EC 4.1.99.22
  GTP + AH2 + S-adenosyl-L-methionine = (8S)-3',8-cyclo-7,8-dihydroguanosine 5'-triphosphate + 5'-deoxyadenosine + L-methionine + A + H(+) [RHEA:49576]
  Cofactors: [4Fe-4S] cluster
  Function: Catalyzes the cyclization of GTP to (8S)-3',8-cyclo-7,8-dihydroguanosine 5'-triphosphate.
  Evidence for the pathway: by sequence model
Member: Cyclic pyranopterin monophosphate synthase, gene moaC (Atu1689), UniProt Q8UER6, EC 4.6.1.17
  (8S)-3',8-cyclo-7,8-dihydroguanosine 5'-triphosphate = cyclic pyranopterin phosphate + diphosphate [RHEA:49580]
  Function: Catalyzes the conversion of (8S)-3',8-cyclo-7,8-dihydroguanosine 5'-triphosphate to cyclic pyranopterin monophosphate (cPMP).
  Evidence for the pathway: by sequence model

Pathway: molybdopterin biosynthesis (cofactor biosynthesis) in Agrobacterium fabrum (strain C58 / ATCC 33970) (Agrobacterium tumefaciens (strain C58)).
